EC 6.3.2.12: dihydrofolate synthase

Other names: 7,8-dihydrofolate synthetase; DHFS; dihydrofolate synthetase; H2-folate synthetase
Class: Ligases (EC 6.-.-.-) > Forming carbon-nitrogen bonds (EC 6.3.-.-) > Acid--amino-acid ligases (peptide synthases) (EC 6.3.2.-)
Reaction catalysed:
- 7,8-dihydropteroate + L-glutamate + ATP = 7,8-dihydrofolate + ADP + phosphate + H(+)
Rhea reactions: 7,8-dihydropteroate + L-glutamate + ATP = 7,8-dihydrofolate + ADP + phosphate + H(+) (RHEA:23584)
Comments:
- In some bacteria, a single protein catalyzes both this activity and that of EC 6.3.2.17, the combined activity of which leads to the formation of the cofactor polyglutamated tetrahydropteroate (H4PteGlun), i.e. various tetrahydrofolates.
- In contrast, the activities are located on separate proteins in most eukaryotes studied to date.
- This enzyme is reponsible for attaching the first glutamate residue to dihydropteroate to form dihydrofolate and is present only in those organisms that have the ability to synthesize tetrahydrofolate de novo, e.g. plants, most bacteria, fungi and protozoa.
Cofactors recorded on its proteins: Mg(2+) (7)
Pathways recorded on its proteins:
- Cofactor biosynthesis; tetrahydrofolylpolyglutamate biosynthesis (9)
- Cofactor biosynthesis; tetrahydrofolate biosynthesis; 7,8-dihydrofolate from 2-amino-4-hydroxy-6-hydroxymethyl-7,8-dihydropteridine diphosphate and 4-aminobenzoate (7)
- Cofactor biosynthesis; tetrahydrofolate biosynthesis; 7,8-dihydrofolate from folate (1)

Swiss-Prot proteins (10 in 10 organisms):
- Arabidopsis thaliana (Mouse-ear cress): DHFS (F4JYE9)
- Bacillus subtilis (strain 168): folC (Q05865)
- Buchnera aphidicola subsp. Acyrthosiphon pisum (strain APS) (Acyrthosiphon pisum symbiotic bacterium): folC (P57265)
- Buchnera aphidicola subsp. Baizongia pistaciae (strain Bp): folC (Q89AT2)
- Buchnera aphidicola subsp. Schizaphis graminum (strain Sg): folC (Q8K9X3)
- Escherichia coli (strain K12): folC (P08192)
- Haemophilus influenzae (strain ATCC 51907 / DSM 11121 / KW20 / Rd): folC (P43775)
- Mycobacterium tuberculosis (strain ATCC 25618 / H37Rv): folC (I6Y0R5)
- Saccharomyces cerevisiae (strain ATCC 204508 / S288c) (Baker's yeast): FOL3 (Q12676)
- Schizosaccharomyces pombe (strain 972 / ATCC 24843) (Fission yeast): fol3 (Q9UTD0)
